Tribuloside (cpd17375) in ModelSEED biochemistry

formula C30H25O13, charge -1; SMILES O=C(/C=C/c1ccc(O)cc1)OC[C@H]1O[C@@H](Oc2c(-c3ccc(O)cc3)oc3cc([O-])cc(O)c3c2=O)[C@H](O)[C@@H](O)[C@@H]1O; InChIKey DVGGLGXQSFURLP-VWMSDXGPSA-M

Synonyms: kaempferol 3-O-(6"-O-4-coumaroyl)-glucoside; kaempferol 3-O-(6"-O-p-coumaroyl)-glucoside; tiliroside

KEGG C17140; MetaCyc CPD-14976

Consumed in:
- 4-Coumaroyl-CoA + Tribuloside <=> CoA + kaempferol 3-O-(3",6"-O-di-p-coumaroyl)-glucoside (rxn43487)
- 4-Coumaroyl-CoA + Tribuloside <=> CoA + kaempferol 3-O-(4",6"-O-di-p-coumaroyl)-glucoside (rxn45343)
- CoA + Tribuloside => 4-Coumaroyl-CoA + Kaempferol 3-O-glucoside (rxn47948)